Automatic matches of the figure's words to Homo sapiens gene names (unchecked): GABPA, NFE2L2, SOD1, SOD2, SOD3, CAT, CRAT, HMOX1, GPX4

Caption: Schematic model depicting the molecular mechanism of Se-Met alleviating Aflatoxin B1 (AFB1)-induced ferroptosis through the NRF2 signaling pathway in duck granulosa cells
Paper: Aflatoxin B1 triggers ferroptosis via inhibiting the NRF2 signaling pathway in duck granulosa cells. Yaru Chen, et al. Poult Sci. 2025 Dec;104(12). PMC12639313, F8
Pathway figure: Aflatoxin B1 triggers ferroptosis via inhibiting the NRF2 signaling pathway in duck granulosa cells
